LINC00207 (Homo sapiens): relations recorded in Comparative Toxicogenomics Database

LINC00207 is affected by permethrin [PMID 37047231]; valproic acid [PMID 29154799].